Relations of Homo sapiens ERICH6 in Comparative Toxicogenomics Database, through Pathway Commons

ERICH6 is affected by lead(0) [PMID 31636367].